phenthoate
Magallana gigas, Comparative Toxicogenomics Database, MeSH C008838

Phenthoate results in decreased activity of protein:
- ACHE (PMID 15683842)
